Pathway: L-leucine biosynthesis
Organism: Solibacter usitatus (strain Ellin6076)

Class: Amino-acid biosynthesis

Sub-pathway: L-leucine from 3-methyl-2-oxobutanoate
Step 2 of 4: 3-isopropylmalate dehydratase large subunit, gene leuC (Acid_4069), UniProt Q01Z81, EC 4.2.1.33
  (2R,3S)-3-isopropylmalate = (2S)-2-isopropylmalate [RHEA:32287]
  Cofactors: [4Fe-4S] cluster
  Evidence for the pathway: by sequence model
Step 2 of 4: 3-isopropylmalate dehydratase small subunit, gene leuD (Acid_4070), UniProt Q01Z80, EC 4.2.1.33
  (2R,3S)-3-isopropylmalate = (2S)-2-isopropylmalate [RHEA:32287]
  Evidence for the pathway: by sequence model
